A glycan

Properties
* Mass: 1404.3 (Cer)
* Composition: (Gal)3 (GalNAc)1 (Glc)1 (GlcNAc)2 (LFuc)1 (Cer)1

This glycan is (Gal)3 (GalNAc)1 (Glc)1 (GlcNAc)2 (LFuc)1 (Cer)1.
KEGG glycan G04888

Cross-references
* CCSD
* GlyTouCan: G81982NW
* JCGGDB: JCGG-STR020919
